RHEA:54100: protein N-terminal monomethyltransferase

Enzyme classification: EC 2.1.1.299, protein N-terminal monomethyltransferase
Equation: N-terminal L-prolyl-L-prolyl-L-lysyl-[protein] + S-adenosyl-L-methionine = N-terminal N-methyl-L-prolyl-L-prolyl-L-lysyl-[protein] + S-adenosyl-L-homocysteine + H(+)
Left side:
- N-terminal L-prolyl-L-prolyl-L-lysyl-[protein]: GENERIC:13787; reactive part N-terminal L-prolyl-L-prolyl-L-lysine residue (CHEBI:138059)
- S-adenosyl-L-methionine [S-adenosyl-L-methionine zwitterion]: CHEBI:59789; formula C15H23N6O5S, charge 1; SMILES C[S+](CC[C@H]([NH3+])C(=O)[O-])C[C@H]1O[C@@H](n2cnc3c(N)ncnc32)[C@H](O)[C@@H]1O
Right side:
- N-terminal N-methyl-L-prolyl-L-prolyl-L-lysyl-[protein]: GENERIC:13788; reactive part N-terminal N-methyl-L-prolyl-L-prolyl-L-lysine residue (CHEBI:138060)
- S-adenosyl-L-homocysteine [S-adenosyl-L-homocysteine zwitterion]: CHEBI:57856; formula C14H20N6O5S, charge 0; SMILES Nc1ncnc2c1ncn2[C@@H]1O[C@H](CSCC[C@H]([NH3+])C(=O)[O-])[C@@H](O)[C@H]1O
- H(+) [hydron]: CHEBI:15378; formula H, charge 1; SMILES [H+]
Reaction SMILES (left to right): *C(=O)[C@H](CCCC[NH3+])NC(=O)[C@@H]1CCCN1C(=O)[C@@H]1CCC[NH2+]1.C[S+](CC[C@H]([NH3+])C(=O)[O-])C[C@H]1O[C@@H](N2C=NC3=C2N=CN=C3N)[C@H](O)[C@@H]1O>>*C(=O)[C@H](CCCC[NH3+])NC(=O)[C@@H]1CCCN1C(=O)[C@@H]1CCC[NH+]1C.NC1=NC=NC2=C1N=CN2[C@@H]1O[C@H](CSCC[C@H]([NH3+])C(=O)[O-])[C@@H](O)[C@H]1O.[H+]
Status: approved, chemically balanced.
Cross-references: MetaCyc RXN-13227; MetaCyc RXN-15120
Comment: RHEA:54100 part of RHEA:54736

Enzymes curated in Swiss-Prot (4 proteins, 4 organisms):
- Homo sapiens (Human): NTMT2, N-terminal Xaa-Pro-Lys N-methyltransferase 2 (Q5VVY1; physiological direction left-to-right; experimental; PMID:24090352)
- Danio rerio (Zebrafish) (Brachydanio rerio): ntmt2, N-terminal Xaa-Pro-Lys N-methyltransferase 2 (B8JM82; physiological direction left-to-right; by similarity)
- Mus musculus (Mouse): Ntmt2, N-terminal Xaa-Pro-Lys N-methyltransferase 2 (B2RXM4; physiological direction left-to-right; by similarity)
- Rattus norvegicus (Rat): Ntmt2, N-terminal Xaa-Pro-Lys N-methyltransferase 2 (D3ZVR1; physiological direction left-to-right; by similarity)

Literature: PMID:24090352
